APE1: pathway-derived functional interactions
Reactome functional interaction network. Organism: Homo sapiens.

- APE1 is acted on by [activation] GZMA.
- APE1 is functionally linked, without direction, to [same complex] ANP32A, HMGB2, NME2.